tempo carboxylic acid
Homo sapiens, Comparative Toxicogenomics Database, MeSH C048737

Interactions in context:
- tempo carboxylic acid inhibits the reaction [MPO protein results in increased degradation of Hydrogen Peroxide] (PMID 34085520)

Effects on cell and tissue processes:
- tempo carboxylic acid inhibits the reaction [MPO protein results in increased reactive nitrogen species metabolic process], in Cell-Free System (PMID 34085520)
- tempo carboxylic acid inhibits the reaction [[MPO protein results in increased reactive nitrogen species metabolic process] which results in increased abundance of 3-nitrotyrosine], in Cell-Free System (PMID 34085520)
